# mitochondrial-processing peptidase subunit alpha
KEGG ortholog K01412
Symbol: PMPCA, MAS2
EC: 3.4.24.64

## Diseases
* Autosomal recessive spinocerebellar ataxias (H01891)

## Functional classification
* KEGG Orthology (KO) > Brite Hierarchies > Protein families: metabolism > Peptidases and inhibitors
* KEGG Orthology (KO) > Brite Hierarchies > Protein families: genetic information processing > Mitochondrial biogenesis
* Enzymes > 3. Hydrolases > 3.4  Acting on peptide bonds (peptidases) > 3.4.24  Metalloendopeptidases > 3.4.24.64  mitochondrial processing peptidase
* Peptidases and inhibitors > Metallo peptidases > Family M16: pitrilysin family
* Mitochondrial biogenesis > Mitochondrial protein import machinery > Matrix > Other matrix factors

## Genes in model organisms
* Homo sapiens (human): PMPCA
* Mus musculus (house mouse): Pmpca
* Drosophila melanogaster (fruit fly): CG8728
* Caenorhabditis elegans (nematode): mppa-1
* Saccharomyces cerevisiae (budding yeast): MAS2
* Arabidopsis thaliana (thale cress): AT1G51980, MPPalpha
* Rattus norvegicus (rat): Pmpca
* Danio rerio (zebrafish): pmpca
* Schizosaccharomyces pombe (fission yeast): mas2
* Oryza sativa japonica (Japanese rice): 4324473, 4327198, 4327300, 4339368

## References
* Jensen RE and Yaffe MP. Import of proteins into yeast mitochondria: the nuclear MAS2 gene encodes a component of the processing protease that is homologous to the MAS1-encoded subunit. EMBO J 7:3863-71 (1988) PMID:3061808
* Ito A. Mitochondrial processing peptidase: multiple-site recognition of precursor proteins. Biochem Biophys Res Commun 265:611-6 (1999) doi:10.1006/bbrc.1999.1703
